Disp1 (MGI:MGI:1916147)
Organism: Mus musculus
Type: Gene Ontology causal activity model

Annotated activities:
- Disp1 has molecular carrier activity [direct assay: PMID 12372301]
- Disp1 acts causally upstream of or within determination of left/right symmetry [mutant phenotype: PMID 15755804]
- Disp1 acts causally upstream of or within peptide transport (occurs in notochord) [mutant phenotype: PMID 12421714]
- Disp1 acts causally upstream of or within dorsal/ventral pattern formation (occurs in telencephalon) [genetic interaction: PMID 15269168]
- Disp1 acts causally upstream of or within pattern specification process (occurs in cranium) [mutant phenotype: PMID 15269168]
- Disp1 acts causally upstream of or within peptide transport [direct assay: PMID 12372301]
- Disp1 acts causally upstream of or within embryonic pattern specification (occurs in embryo) [mutant phenotype: PMID 12372301]
- Disp1 acts causally upstream of or within smoothened signaling pathway [genetic interaction: PMID 15269168]
- Disp1 acts causally upstream of or within patched ligand maturation [direct assay: PMID 12421714]
- Disp1 acts causally upstream of or within dorsal/ventral pattern formation (occurs in future spinal cord) [mutant phenotype: PMID 15755804]